HLA-DRA (Homo sapiens): relations recorded in Comparative Toxicogenomics Database
Pathway Commons computed the links between genes from records about chemicals. Many just mean that two genes share a chemical or a treatment in the cited papers.

HLA-DRA controls expression of TNF [PMID 28771573].
HLA-DRA has its expression controlled by CIITA [PMID 18829986]; IFNG [PMID 16947022]; NOG [PMID 27188386]; NR3C1 [PMID 8568266]; PPARA [PMID 19710929].
HLA-DRA is affected by 17beta-estradiol [PMID 20660070]; Arsenic [PMID 27838757]; Arsenic Trioxide [PMID 15725085]; CGP 52608 [PMID 28238834]; Rosiglitazone [PMID 25572481]; Selenium [PMID 19244175]; Vitamin E [PMID 19244175]; all-trans-retinoic acid [PMID 16947022]; asbestos [PMID 22398240]; benzene [PMID 33064461]; benzo[a]pyrene [PMID 20106945, 27901495]; bortezomib [PMID 20977926]; cadmium atom [PMID 36602393]; chrysin [PMID 20816778]; copper(II) sulfate [PMID 19549813]; cyclosporin A [PMID 20106945, 27989131]; dexamethasone [PMID 8568266, 12732289]; dimethyl fumarate [PMID 30021835]; dimethyl sulfoxide [PMID 21878375]; dorsomorphin [PMID 27188386]; doxorubicin [PMID 29803840]; entinostat [PMID 27188386]; genistein [PMID 20816778]; iopromide [PMID 25811541]; methotrexate [PMID 17400583].
HLA-DRA is affected by methyl methanesulfonate [PMID 23649840]; mevalonic acid [PMID 11219190]; nickel atom [PMID 25583101]; paracetamol [PMID 26690555, 29067470]; phenylmercury acetate [PMID 26272509, 27188386]; pirinixic acid [PMID 19710929]; progesterone [PMID 20660070]; simvastatin [PMID 11219190]; sodium arsenite [PMID 25879800, 30021835]; sulforaphane [PMID 26833863]; tamibarotene [PMID 17229644]; temozolomide [PMID 31758290]; trichostatin A [PMID 27188386]; ursodeoxycholic acid [PMID 8568266]; valproic acid [PMID 25979313, 28001369]; zoledronic acid [PMID 24714768].
HLA-DRA is in a complex with RORA.